5-fluoro-alpha-methyltryptamine
Homo sapiens, Comparative Toxicogenomics Database, MeSH C051101

5-fluoro-alpha-methyltryptamine results in decreased activity of protein:
- CYP1A2, CYP2A6, CYP2C9, CYP2D6, CYP2E1 (PMID 26599973)
- MAOA (PMID 28302559)

5-fluoro-alpha-methyltryptamine analog results in decreased activity of protein:
- CYP1A2, CYP2B6, CYP2C19, CYP2D6 (PMID 26599973)

Interactions in context:
- [5-fluoro-alpha-methyltryptamine analog results in decreased activity of CYP1A2 protein] which results in decreased metabolism of Phenacetin (PMID 26599973)
- [5-fluoro-alpha-methyltryptamine results in decreased activity of CYP1A2 protein] which results in decreased metabolism of Phenacetin (PMID 26599973)
- [5-fluoro-alpha-methyltryptamine results in decreased activity of CYP2A6 protein] which results in decreased metabolism of coumarin (PMID 26599973)
- [5-fluoro-alpha-methyltryptamine analog results in decreased activity of CYP2B6 protein] which results in decreased metabolism of Bupropion (PMID 26599973)
- [5-fluoro-alpha-methyltryptamine analog results in decreased activity of CYP2C19 protein] which results in decreased metabolism of Omeprazole (PMID 26599973)
- [5-fluoro-alpha-methyltryptamine results in decreased activity of CYP2C9 protein] which results in decreased metabolism of Diclofenac (PMID 26599973)
- [5-fluoro-alpha-methyltryptamine analog results in decreased activity of CYP2D6 protein] which results in decreased metabolism of Dextromethorphan (PMID 26599973)
- [5-fluoro-alpha-methyltryptamine results in decreased activity of CYP2D6 protein] which results in decreased metabolism of Dextromethorphan (PMID 26599973)
- [5-fluoro-alpha-methyltryptamine results in decreased activity of CYP2E1 protein] which results in decreased metabolism of Chlorzoxazone (PMID 26599973)

Effects on cell and tissue processes:
- 5-fluoro-alpha-methyltryptamine analog results in decreased androgen metabolic process, in Microsomes, Liver (PMID 26599973)
- [5-fluoro-alpha-methyltryptamine analog results in decreased androgen metabolic process] which results in decreased metabolism of Testosterone, in Microsomes, Liver (PMID 26599973)
